kuntai capsule
Homo sapiens, Comparative Toxicogenomics Database, MeSH C000620717

Interactions in context:
- [Goserelin co-treated with kuntai capsule] affects the expression of BGLAP protein (PMID 25566615)
- [Goserelin co-treated with kuntai capsule] results in decreased expression of FSHB protein (PMID 25566615)
